N-terminal-ubiquitinyl-proteins (cpd36980) in ModelSEED biochemistry

formula C4H6N2O2R3, charge 1; SMILES *[NH2+]CC(=O)N[C@@H](*)C(*)=O

Synonyms: an N-terminal-monoubiquitinyl-[protein]

MetaCyc N-terminal-ubiquitinyl-proteins

Formed in:
- N-Terminal amino acid + S-ubiquitinyl-UAP-E1-L-cysteine <=> H+ + L-Cysteine-Desulfurases + N-terminal-ubiquitinyl-proteins (rxn42981, EC 2.3.2.25)
- N-Terminal amino acid + S-ubi-N-term-specific-UCP-E2-L-cysteine <=> H+ + L-Cysteine-Desulfurases + N-terminal-ubiquitinyl-proteins (rxn44820)